Pathway: trans-cinnamate biosynthesis
Organism: Petunia hybrida (Petunia)

Class: Phenylpropanoid metabolism

Member: 4-coumarate:CoA ligase 1, gene 4CL1, UniProt I3PB37, EC 6.2.1.12, 6.2.1.-, 6.2.1.25
  (E)-4-coumarate + ATP + CoA => (E)-4-coumaroyl-CoA + AMP + diphosphate [RHEA:19641] PMID:22649270
  (E)-caffeate + ATP + CoA => (E)-caffeoyl-CoA + AMP + diphosphate [RHEA:36299] PMID:22649270
  benzoate + ATP + CoA => benzoyl-CoA + AMP + diphosphate [RHEA:10132] PMID:22649270
  (E)-cinnamate + ATP + CoA => (E)-cinnamoyl-CoA + AMP + diphosphate [RHEA:64788] PMID:22649270
  (E)-ferulate + ATP + CoA => (E)-feruloyl-CoA + AMP + diphosphate [RHEA:36251] PMID:22649270
  Location: Cytoplasm, cytosol
  Evidence for the pathway: experimental (PMID:22649270)
Member: Trans-cinnamate:CoA ligase, peroxisomal, gene CNL, UniProt I3PB36, EC 6.2.1.-, 6.2.1.12
  (E)-4-coumarate + ATP + CoA => (E)-4-coumaroyl-CoA + AMP + diphosphate [RHEA:19641] PMID:22649270
  (E)-caffeate + ATP + CoA => (E)-caffeoyl-CoA + AMP + diphosphate [RHEA:36299] PMID:22649270
  (E)-cinnamate + ATP + CoA => (E)-cinnamoyl-CoA + AMP + diphosphate [RHEA:64788] PMID:22649270
  Cofactors: K(+)
  Location: Peroxisome
  Evidence for the pathway: experimental (PMID:22649270)

Sub-pathway: trans-cinnamate from L-phenylalanine
Step 1 of 1: Phenylalanine ammonia-lyase 1, gene PAL1, UniProt Q50EX7, EC 4.3.1.24
  L-phenylalanine => (E)-cinnamate + NH4(+) [RHEA:21384] PMID:20070567
  Regulation: Competitive inhibition by cinnamic acid (CA).
  Location: Cytoplasm
  Function: This is a key enzyme of plant metabolism catalyzing the first reaction in the biosynthesis from L-phenylalanine of a wide variety of natural products based on the phenylpropane skeleton.
  Evidence for the pathway: by similarity
